DTTP biosynthesis in Mycobacterium leprae (strain TN)

Class: Pyrimidine metabolism

Member: Thymidylate synthase, gene thyA (ML1519), UniProt Q9CBW0, EC 2.1.1.45
  dUMP + (6R)-5,10-methylene-5,6,7,8-tetrahydrofolate = 7,8-dihydrofolate + dTMP [RHEA:12104]
  Location: Cytoplasm
  Function: Catalyzes the reductive methylation of 2'-deoxyuridine-5'-monophosphate (dUMP) to 2'-deoxythymidine-5'-monophosphate (dTMP) while utilizing 5,10-methylenetetrahydrofolate (mTHF) as the methyl donor and reductant in the reaction, yielding dihydrofolate (DHF) as a by-product. This enzymatic reaction provides an intracellular de novo source of dTMP, an essential precursor for DNA biosynthesis.
  Evidence for the pathway: by sequence model
Member: Flavin-dependent thymidylate synthase, gene thyX (ML1514), UniProt Q9CBW3, EC 2.1.1.148
  dUMP + (6R)-5,10-methylene-5,6,7,8-tetrahydrofolate + NADPH + H(+) = dTMP + (6S)-5,6,7,8-tetrahydrofolate + NADP(+) [RHEA:29043]
  Cofactors: FAD
  Evidence for the pathway: by sequence model
